a disaccharide (cpd45134) in ModelSEED biochemistry

MetaCyc Disaccharides

Formed in:
- a disaccharide [inside] <=> a disaccharide [outside] (rxn58542)